CSNK2B (casein kinase 2 beta)
Homo sapiens, iPTMnet

Substrates (phosphorylation sites) (16):
- BID (BH3 interacting domain death agonist): S64 (HPRD); T59 (HPRD); S64 (SIGNOR); T59 (SIGNOR); PMID 11583622
- BRCA1 (BRCA1 DNA repair associated): S468 (HPRD); S1525 (HPRD); PMID 10403822
- CDC34 (cell division cycle 34, ubiquitin conjugating enzyme): S203 (HPRD); S222 (HPRD); S231 (HPRD); S236 (HPRD); T233 (HPRD); S203 (SIGNOR); S222 (SIGNOR); S231 (SIGNOR); S236 (SIGNOR); T233 (SIGNOR); PMID 11546811, 12037680
- CSNK2B (casein kinase 2 beta): S2 (HPRD); S3 (HPRD); S2 (SIGNOR); S2 (UniProt); S3 (UniProt); PMID 18691976, 1939094, 19651622, 20068231, 11574463
- CTDP1 (CTD phosphatase 1): S575 (HPRD); S740 (HPRD); S575 (SIGNOR); S740 (SIGNOR); PMID 12591939, 18669648, 19664994, 19664995
- CTNNB1 (catenin beta 1): S29 (HPRD); T102 (HPRD); T112 (HPRD); S29 (SIGNOR); T102 (SIGNOR); T112 (SIGNOR); PMID 12432063
- EIF5 (eukaryotic translation initiation factor 5): S174 (HPRD); S389 (HPRD); S390 (HPRD); S174 (SIGNOR); S389 (SIGNOR); S390 (SIGNOR); PMID 11861906, 17287340, 18452278, 18669648, 18691976, 19413330, 19415658, 19651622, 20068231
- HOXB6 (homeobox B6): S214 (HPRD); PMID 10327653, 19413330, 19664994
- IKZF1 (IKAROS family zinc finger 1): S101 (SIGNOR); S13 (SIGNOR); S295 (SIGNOR); S63 (SIGNOR); T23 (SIGNOR); PMID 21750978
- IRS1 (insulin receptor substrate 1): S24 (HPRD); S330 (HPRD); S99 (HPRD); T811 (HPRD); T88 (HPRD); PMID 8349691
- MME (membrane metalloendopeptidase): S6 (HPRD); S6 (SIGNOR); PMID 18578522, 20166139, 8943850
- OCLN (occludin): S408 (HPRD); T404 (HPRD); S408 (SIGNOR); T404 (SIGNOR); PMID 12804768, 20166139
- RNF7 (ring finger protein 7): T10 (HPRD); T10 (SIGNOR); PMID 12748192
- SEC63 (SEC63 protein translocation regulator): S574 (SIGNOR); S576 (SIGNOR); S748 (SIGNOR); PMID 23287549
- SET (SET nuclear proto-oncogene): S9 (SIGNOR); PMID 23374587
- TP53 (tumor protein p53): T18 (HPRD); PMID 10747897, 10951572, 11709713, 11883897
